Automatic matches of the figure's words to Homo sapiens gene names (unchecked): ADHFE1, PAM, LRIT1, SHCBP1, HAL, SPINT1, ST14, COMT, GPR162

Caption: The biosynthesis of lycibarbarspermidine derivatives. (A) The transformation of hydroxycinnamic acids (HCAs). (B) The biosynthetic pathway of hydroxycinnamoyl spermidine. PAL: phenylalanine ammonia-lyase; C4H: cinnamate 4-hydroxylase; C3H: p-coumarate 3-hydroxylase; 4CL: 4-cinnamate:CoA ligase; HCT: hydroxycinnamoyl transferase; COMT: caffeic acid O-methyltransferase; F5H: ferulate 5-hydroxylase; CoA: coenzymeA.
Paper: The “depict” strategy for discovering new compounds in complex matrices: Lycibarbarspermidines as a case. Chen Han, et al. J Pharm Anal. 2024 Mar;14(3):416-426. PMC11010613, F1
Pathway figure: “depict” strategy for discovering new compounds in complex matrices: Lycibarbarspermidines as a case
